Pathway: gluconeogenesis
Organism: Bifidobacterium longum (strain NCC 2705)

Class: Carbohydrate biosynthesis

Member: Glucose-6-phosphate isomerase, gene pgi (BL0279), UniProt Q8G7I6, EC 5.3.1.9
  alpha-D-glucose 6-phosphate = beta-D-fructose 6-phosphate [RHEA:11816]
  Location: Cytoplasm
  Function: Catalyzes the reversible isomerization of glucose-6-phosphate to fructose-6-phosphate.
  Evidence for the pathway: by sequence model
Member: Triosephosphate isomerase, gene tpiA (BL0708), UniProt Q8G6D5, EC 5.3.1.1
  D-glyceraldehyde 3-phosphate = dihydroxyacetone phosphate [RHEA:18585]
  Location: Cytoplasm
  Function: Involved in the gluconeogenesis. Catalyzes stereospecifically the conversion of dihydroxyacetone phosphate (DHAP) to D-glyceraldehyde-3-phosphate (G3P).
  Evidence for the pathway: by sequence model
